Organism: Shewanella oneidensis MR-1
Source: RegPrecise 3
Regulator type: RNA regulatory element
Size: 7 genes in 1 operons
Method: comparative genomics reconstruction; positions are relative to the first gene's start codon

Regulated operons:
- moaA-moaC-moaD-moaE-modA-modB-modC. Element: ACAGCTGACGGTTCT... at -122 (score 94.2). Genes: moaA (SO_4452): Molybdenum cofactor biosynthesis protein MoaA; moaC (SO_4451): Molybdenum cofactor biosynthesis protein MoaC; moaD (SO_4450): Molybdenum cofactor biosynthesis protein MoaD; moaE (SO_4449): Molybdenum cofactor biosynthesis protein MoaE; modA (SO_4448): Molybdenum ABC transporter, periplasmic molybdenum-binding protein ModA (TC 3.A.1.8.1); modB (SO_4447): Molybdenum ABC transporter, permease protein (TC 3.A.1.8.1); modC (SO_4446): Molybdenum ABC transporter, ATP-binding protein (TC 3.A.1.8.1).

Regulon: MOCO_RNA_motif regulon
Biological process: Molybdopterin biosynthesis; Molybdenum homeostasis
Effector: Molybdenum
Regulator family: RF01055
Regulog: MOCO_RNA_motif - Shewanellaceae
